Organism: Homo sapiens
Source: CORUM
Cell line: HEK293 cells
Purification: fluorescent resonance energy transfer
Reference: PMID 26292938

Subunits (2):
- ATP2A2 (ATPase sarcoplasmic/endoplasmic reticulum Ca2+ transporting 2): Sarcoplasmic/endoplasmic reticulum calcium ATPase 2
- PLN (phospholamban): Phospholamban

Complex: SERCA-PLN complex
Synonyms: ATP2A2-PLN complex
Functions: single-stranded DNA binding; calcium ion transport; miRNA binding; regulation of relaxation of cardiac muscle
